Konduru2020 - Genome-scale metabolic reconstruction and in silico analysis of rice leaf blight pathogen, Xanthomonas oryzae (BioModels MODEL1912100001): Pentose and glucuronate interconversions
Organism: Xanthomonas oryzae
13 reactions and 11 genes.

reaction | equation | compartment | EC | gene rule | PMID
UDPglucose 6-dehydrogenase | H2O + 2 NAD+ + UDPglucose => 3 H+ + 2 NADH + UDP-D-glucuronate | cytosol or cell or cytosol | 1.1.1.22 | XOO2066 | -
Xylose isomerase | D-Glucose <=> D-Fructose | cytosol or cell or cytosol | 5.3.1.5 | XOO2910 and XOO4417 | -
Xylose isomerase | D-Xylose <=> D-Xylulose | cytosol or cell or cytosol | 5.3.1.5 | XOO2910 and XOO4417 | -
Xylulokinase | ATP + D-Xylulose => ADP + H+ + D-Xylulose 5-phosphate | cytosol or cell or cytosol | 2.7.1.17 | XOO2911 | -
Glucuronate isomerase (D-glucuronate) | D-Glucuronate <=> D-Fructuronate | cytosol or cell or cytosol | 5.3.1.12 | XOO4427 | -
Mannonate oxidoreductase | D-Mannonate + NAD+ <=> D-Fructuronate + H+ + NADH | cytosol or cell or cytosol | 1.1.1.57 | XOO4424 | -
Glucuronate isomerase (D-galacturonate) | D-Galacturonate <=> D-Tagaturonate | cytosol or cell or cytosol | 5.3.1.12 | XOO4427 | -
Tagaturonate reductase | D-Altronate + NAD+ <=> H+ + NADH + D-Tagaturonate | cytosol or cell or cytosol | 1.1.1.58 | XOO4424 | -
PPH | H2O + Pectin <=> Methanol + Pectate | cytosol or cell or cytosol | 3.1.1.11 | XOO2696 | -
PGAL | Pectate <=> 4-(4-Deoxy-alpha-D-gluc-4-enuronosyl)-D-galacturonate + 2 H+ + Pectate | cytosol or cell or cytosol | 4.2.2.2 | XOO0821 or XOO2265 | -
DAGEGL | 4-(4-Deoxy-alpha-D-gluc-4-enuronosyl)-D-galacturonate <=> 2 5-dehydro-4-deoxy-D-glucuronate | cytosol or cell or cytosol | 4.2.2.6 | - | -
DHDGKI | 5-dehydro-4-deoxy-D-glucuronate => 3-deoxy-D-glycero-2,5-hexodiulosonate | cytosol or cell or cytosol | 5.3.1.17 | XOO0189 | -
KaAR | 3-deoxy-D-glycero-2,5-hexodiulosonate + H+ + NADH => 2-Dehydro-3-deoxy-D-gluconate + NAD+ | cytosol or cell or cytosol | 1.1.1.127 | XOO0881 | -

Genes: XOO2066, XOO2910, XOO4417, XOO4427, XOO0881, XOO2911, XOO0821, XOO2265, XOO2696, XOO4424, XOO0189